NAD(+) biosynthesis in Shigella flexneri

Class: Cofactor biosynthesis

Sub-pathway: nicotinate D-ribonucleotide from nicotinate
Step 1 of 1: Nicotinate phosphoribosyltransferase, gene pncB (SF0928), UniProt Q83LN3, EC 6.3.4.21
  5-phospho-alpha-D-ribose 1-diphosphate + nicotinate + ATP + H2O = nicotinate beta-D-ribonucleotide + ADP + phosphate + diphosphate [RHEA:36163]
  Evidence for the pathway: by sequence model

Sub-pathway: deamido-NAD(+) from nicotinate D-ribonucleotide
Step 1 of 1: Nicotinate-nucleotide adenylyltransferase, gene nadD (SF0642), UniProt P0A753, EC 2.7.7.18
  nicotinate beta-D-ribonucleotide + ATP + H(+) = deamido-NAD(+) + diphosphate [RHEA:22860]
  Function: Catalyzes the reversible adenylation of nicotinate mononucleotide (NaMN) to nicotinic acid adenine dinucleotide (NaAD).

Sub-pathway: NAD(+) from deamido-NAD(+) (ammonia route)
Step 1 of 1: NH(3)-dependent NAD(+) synthetase, gene nadE (SF1486), UniProt Q83RG5, EC 6.3.1.5
  deamido-NAD(+) + NH4(+) + ATP = AMP + diphosphate + NAD(+) + H(+) [RHEA:21188]
  Evidence for the pathway: by sequence model

Sub-pathway: quinolinate from iminoaspartate
Step 1 of 1: Quinolinate synthase, gene nadA (SF0554), UniProt Q93CP9, EC 2.5.1.72
  iminosuccinate + dihydroxyacetone phosphate => quinolinate + phosphate + 2 H2O + H(+) [RHEA:25888]
  Cofactors: [4Fe-4S] cluster
  Location: Cytoplasm
  Function: Catalyzes the condensation of iminoaspartate with dihydroxyacetone phosphate to form quinolinate.
  Evidence for the pathway: by sequence model
